ErbB-2 signaling and androgen sensitivity regulated by cPAcP in prostate cancer cells
Human Prostatic Acid Phosphatase: Structure, Function and Regulation. Sakthivel Muniyan, et al. Int J Mol Sci. 2013 May;14(5):10438-10464. PMC3676848, F5

Schematic representation of ErbB-2 signaling and androgen sensitivity regulated by cPAcP in prostate cancer cells. The solid red arrow indicates the classical ligand dependent activation of androgen receptor (AR) pathway. Unbound AR resides in the cytosol in association with heat shock proteins (hsps). Androgen (DHT) enters into the cytoplasm and binds to the AR by displacing associated hsps, which allows the AR to enter into the nucleus, where it dimerizes, recruits various co-regulatory proteins and binds to the androgen response element (ARE), leading to the transcriptional regulation of the target gene. Solid black arrows indicate one of the major cPAcP-regulated pathways in prostate cancer cells with clinical significance. Progression of androgen-sensitive PCa cells towards androgen independence is accompanied by an early decrease/loss of cPAcP expression in PCa cells, results in hyperphosphorylation of HER-2 at tyrosine residues (1221/2 and/or 1248), leading to androgen-independent cell proliferation. Activated HER-2 can transduce its signals via p52Shc (blocked by dominant-negative (DN) HER-2 cDNA transfection or an HER-2 inhibitor, AG879) to activate the downstream ERK/MAPK pathway (blocked by p52Shc Y317F mutant cDNA transfection or an MEK inhibitor, PD 98059 and U0126) through Ras/Raf mediation. These events could also lead to AR phosphorylation and activation, resulting in an increase in androgen-independent cell proliferation. Activated HER-2, via Akt, may also phosphorylate AR. Alternatively, the loss of cPAcP expression results in the accumulation of PI3P, which may lead to activation of the Akt pathway.

Candidate Mus musculus genes, from OCR of the figure and alias matching: ras, Pd, 106821731, Ar
